Curated chemical-gene interactions, Comparative Toxicogenomics Database
Organism: organism not stated

The compound binds to protein:
- EBP, SIGMAR1 (PMID 16033255)
- ESR1 (PMID 16679488)

The compound results in increased activity of protein:
- ABCB1, ABCC3 (PMID 22683417)

Interactions in context:
- the compound inhibits the reaction [Verapamil results in increased activity of ABCB1 protein] (PMID 22683417)
- the compound inhibits the reaction [N-ethylmaleimide-S-glutathione results in increased activity of ABCC1 protein] (PMID 22683417)
- the compound inhibits the reaction [Sulfasalazine results in increased activity of ABCC2 protein] (PMID 22683417)
- the compound inhibits the reaction [Benzbromarone results in increased activity of ABCC3 protein] (PMID 22683417)
- the compound inhibits the reaction [Sulfasalazine results in increased activity of ABCG2 protein] (PMID 22683417)
- [CYP3A4 protein co-treated with NADP co-treated with Glutathione] results in increased glutathionylation of and results in increased activity of the compound (PMID 22429462)
- CYP3A4 protein results in increased activity of the compound (PMID 16959878)
- Iodoacetamide inhibits the reaction [the compound results in decreased activity of CYP3A4 protein] (PMID 17497897)
- N-(1-pyrenyl)iodoacetamide inhibits the reaction [the compound results in decreased activity of CYP3A4 protein] (PMID 17497897)
- the compound binds to and results in increased alkylation of and results in decreased activity of CYP3A4 protein (PMID 17497897)

Compound: Raloxifene Hydrochloride (MeSH D020849)
